MNXR130188: NADH peroxidase

Reaction: beta-3-Acetylpyridine-NAD + 2 H2O = beta-3-Acetylpyridine-NADH + H2O2
Not balanced or not checked.
Compounds:
- beta-3-Acetylpyridine-NAD (MNXM167271; sabiorkM:26121)
- H2O (WATER; mnx:WATER), H2O, charge 0, SMILES [H]O[H]
- beta-3-Acetylpyridine-NADH (MNXM167272; sabiorkM:26122)
- H2O2 (MNXM732620; chebi:16240), H2O2, charge 0, SMILES [H]OO[H]
EC numbers: 1.11.1.1 (NADH peroxidase)

The same reaction in each source database:
- SABIO-RK 10968: H+ + H2O2 + beta-3-Acetylpyridine-NADH = 2 H2O + beta-3-Acetylpyridine-NAD+
